Organism: Vibrio cholerae serotype O1 (strain ATCC 39315 / El Tor Inaba N16961)

Member: 7-cyano-7-deazaguanine synthase, gene queC (VC_1366), UniProt Q9KS93, EC 6.3.4.20
  7-carboxy-7-carbaguanine + NH4(+) + 2 ATP => 7-cyano-7-carbaguanine + 2 AMP + 2 diphosphate + 2 H(+) [RHEA:27982]
  7-carboxy-7-carbaguanine + ATP + H(+) => 7-carboxyadenylyl-7-carbaguanine + diphosphate [RHEA:85175]
  7-carboxyadenylyl-7-carbaguanine + NH4(+) => 7-amido-7-carbaguanine + AMP + 2 H(+) [RHEA:85179]
  7-amido-7-carbaguanine + ATP => 7-iminomethyladenylyl-7-carbaguanine + diphosphate [RHEA:85183]
  7-iminomethyladenylyl-7-carbaguanine => 7-cyano-7-carbaguanine + AMP + H(+) [RHEA:85187]
  Cofactors: Zn(2+)
  Evidence for the pathway: by sequence model

Pathway: 7-cyano-7-deazaguanine biosynthesis (purine metabolism) in Vibrio cholerae serotype O1 (strain ATCC 39315 / El Tor Inaba N16961).
